Organism: Homo sapiens

Regulation collected from pathway and interaction resources:
AR (Androgen receptor) regulates transcription of [this gene product] [HTRIdb; PMID 20610535]
FOXP3 (Forkhead box protein P3) regulates transcription of [this gene product] [HTRIdb; PMID 20554955]
MYC (Myc proto-oncogene protein) induces transcription of [this gene product] [DoRothEA-A, HTRI, HTRIdb, RegNetwork, TRED, DoRothEA confidence A; PMID 12747840]
NFIA (Nuclear factor 1 A-type) induces transcription of [this gene product] [SIGNOR; PMID 31838646]
NFIB (Nuclear factor 1 B-type) induces transcription of [this gene product] [SIGNOR; PMID 31838646]
NFIX (Nuclear factor 1 X-type) induces transcription of [this gene product] [SIGNOR; PMID 31838646]
Small molecules without a cited paper, each acts on [this gene product]: 36462 [CancerDrugsDB]
Binding partners, no direction known: ATN1 [HPRD, SPIKE; PMID 16713569]; HOXA1 [HuRI, IntAct; PMID 21653829, 32296183]

Intercellular roles and location: ecm, extracellular, intracellular, ligand, secreted

Target: SLIT1
Identifier: O75093
Protein name: Slit homolog 1 protein